microRNA: rno-miR-140-3p
Species: Rattus norvegicus
Database: miRTarBase
Content: experimentally tested microRNA to target interactions; genes are those of the organism named

Repressed targets with strong evidence (1):
- Dnm1 (dynamin 1): Luciferase reporter assay (site CAAATGTGATGTTGGTGAAAACTTGTGCCCCTCTGTGGTATTGCTCC, ATGCTGTCCTTGTGGAGTCCTGTGGTCCAACT); PMID 18845019
